Subunit: RFWD3
Organism: Homo sapiens

Complexes listed under this subunit:
- RFWD3 x3 [PDB; PDB:6cvz]